tubb4b (ZFIN:ZDB-GENE-030131-8625)
Organism: Danio rerio
Type: Gene Ontology causal activity model

Annotated activities:
- tubb4bb acts causally upstream of or within cilium assembly [PMID 27903883]